L-methionine biosynthesis via de novo pathway in Streptococcus pneumoniae (strain ATCC 700669 / Spain 23F-1)

Class: Amino-acid biosynthesis

Sub-pathway: O-acetyl-L-homoserine from L-homoserine
Step 1 of 1: Homoserine O-acetyltransferase, gene metAA (SPN23F15930), UniProt B8ZLT8, EC 2.3.1.31
  L-homoserine + acetyl-CoA = O-acetyl-L-homoserine + CoA [RHEA:13701]
  Location: Cytoplasm
  Evidence for the pathway: by sequence model
